# 2,5-dihydroxypyridine 5,6-dioxygenase
EC 1.13.11.9
Class: Oxidoreductases > Acting on single donors with incorporation of molecular oxygen (oxygenases) > With incorporation of two atoms of oxygen
Systematic name: 2,5-dihydroxypyridine:oxygen 5,6-oxidoreductase
Also called: 2,5-dihydroxypyridine oxygenase; pyridine-2,5-diol dioxygenase; NicX

## Reaction
2,5-dihydroxypyridine + O2 = N-formylmaleamic acid

## Reactions in KEGG
2,5-Dihydroxypyridine + Oxygen <=> N-Formylmaleamic acid (R09125)

## Substrates
2,5-dihydroxypyridine; O2

## Products
N-formylmaleamic acid

## Pathways
Nicotinate and nicotinamide metabolism (map00760)
Metabolic pathways (map01100)
Microbial metabolism in diverse environments (map01120)

## Comment
Requires Fe2+.

## Orthologs
2,5-dihydroxypyridine 5,6-dioxygenase (nicX, K18028)

## History
EC 1.13.11.9 created 1965 as EC 1.13.1.9, transferred 1972 to EC 1.13.11.9, modified 2010

## References
BEHRMAN EJ and STANIER RY. The bacterial oxidation of nicotinic acid. J Biol Chem 228:923-45 (1957) PMID:13475371
Gauthier JJ and Rittenberg SC. The metabolism of nicotinic acid. I. Purification and properties of 2,5-dihydroxypyridine oxygenase from Pseudomonas putida N-9. J Biol Chem 246:3737-42 (1971) PMID:5578917
Gauthier JJ and Rittenberg SC. The metabolism of nicotinic acid. II. 2,5-dihydroxypyridine oxidation, product formation, and oxygen 18 incorporation. J Biol Chem 246:3743-8 (1971) PMID:5578918
Jimenez JI et al. Deciphering the genetic determinants for aerobic nicotinic acid degradation: the nic cluster from Pseudomonas putida KT2440. Proc Natl Acad Sci U S A 105:11329-34 (2008) PMID:18678916
